# PDE3A
Organism: Homo sapiens

Complexes listed under this subunit:
1. PDE3A x4 [PDB; PDB:7l28, PDB:7kwe, PDB:7l29, PDB:7l27]
2. PDE3A x2, SLFN12 x2 [PDB; PDB:7eg0, PDB:7lrd, PDB:7eg4, PDB:7eg1, PDB:7lrc]